let-5 (WB:WBGene00002283)
GO-CAM causal activity model. Organism: Caenorhabditis elegans.

Annotated activities:
- WBGene00002283 acts causally upstream of or within nematode larval development [mutant phenotype: PMID 574105]